L-homocysteine biosynthesis in Synechococcus sp. (strain CC9605)

Class: Amino-acid biosynthesis

Sub-pathway: L-homocysteine from S-adenosyl-L-homocysteine
Step 1 of 1: Adenosylhomocysteinase, gene ahcY (Syncc9605_0102), UniProt Q3ANF4, EC 3.13.2.1
  S-adenosyl-L-homocysteine + H2O = L-homocysteine + adenosine [RHEA:21708]
  Cofactors: NAD(+)
  Location: Cytoplasm
  Function: May play a key role in the regulation of the intracellular concentration of adenosylhomocysteine.
  Evidence for the pathway: by sequence model
